Histidine metabolism in Escherichia coli str. K-12 substr. MG1655
Subsystem of iAF1260b, a genome-scale metabolic model of Escherichia coli str. K-12 substr. MG1655. It holds 10 reactions and 9 genes.
The model file names no subsystems; reactions are grouped by the subsystem or pathway that their identifiers have in BiGG, VMH, KEGG or MetaCyc, so a group may be only a fragment of its pathway.

- ATP + Alpha-D-Ribose 5-phosphate ⇌ AMP + H+ + 5-Phospho-alpha-D-ribose 1-diphosphate in the cytosol. Phosphoribosylpyrophosphate synthetase (EC 2.7.6.1), encoded by prs.
- ATP + 5-Phospho-alpha-D-ribose 1-diphosphate → Diphosphate + 1-(5-Phosphoribosyl)-ATP in the cytosol. ATP phosphoribosyltransferase (EC 2.4.2.17), encoded by hisG.
- H2O + 1-(5-Phosphoribosyl)-ATP → H+ + Diphosphate + 1-(5-Phosphoribosyl)-AMP in the cytosol. Phosphoribosyl-ATP pyrophosphatase (EC 3.6.1.31), encoded by hisI.
- H2O + 1-(5-Phosphoribosyl)-AMP → 1-(5-Phosphoribosyl)-5-[(5-phosphoribosylamino)methylideneamino]imidazole-4-carboxamide in the cytosol. Phosphoribosyl-AMP cyclohydrolase (EC 3.5.4.19), encoded by hisI.
- 1-(5-Phosphoribosyl)-5-[(5-phosphoribosylamino)methylideneamino]imidazole-4-carboxamide ⇌ 5-[(5-phospho-1-deoxyribulos-1-ylamino)methylideneamino]-1-(5-phosphoribosyl)imidazole-4-carboxamide in the cytosol. 1-(5-phosphoribosyl)-5-[(5-phosphoribosylamino)methylideneamino)imidazole-4-carboxamide isomerase (EC 5.3.1.16), encoded by hisA.
- L-Glutamine + 5-[(5-phospho-1-deoxyribulos-1-ylamino)methylideneamino]-1-(5-phosphoribosyl)imidazole-4-carboxamide → 5-Amino-1-(5-Phospho-D-ribosyl)imidazole-4-carboxamide + D-erythro-1-(Imidazol-4-yl)glycerol 3-phosphate + L-Glutamate + H+ in the cytosol. Imidazole-glycerol-3-phosphate synthase (EC 4.1.3.-, 2.4.2.-), encoded by hisF and hisH.
- D-erythro-1-(Imidazol-4-yl)glycerol 3-phosphate → H2O + 3-(Imidazol-4-yl)-2-oxopropyl phosphate in the cytosol. Imidazoleglycerol-phosphate dehydratase (EC 4.2.1.19), encoded by hisB.
- L-Glutamate + 3-(Imidazol-4-yl)-2-oxopropyl phosphate → 2-Oxoglutarate + L-Histidinol phosphate in the cytosol. Histidinol-phosphate transaminase (EC 2.6.1.9), encoded by hisC.
- H2O + L-Histidinol phosphate → L-Histidinol + Phosphate in the cytosol. Histidinol-phosphatase (EC 3.1.3.15), encoded by hisB.
- H2O + L-Histidinol + 2 NAD+ → 3 H+ + L-Histidine + 2 NADH in the cytosol. Histidinol dehydrogenase (EC 1.1.1.23), encoded by hisD.